C1x-C8x:*-*:C2x+C2y-C8x+C8y; N1y-N5y:*-*:C1y+C2x+C2x-C1y+C8x+C8x
KEGG reaction class RC00001 (atom-type changes at the reaction centre, the different atoms and the matched atoms)

## Substrate-product pairs
- NAD+ / NADH
- NADPH / NADP+

## Reactions
- Hydrogen peroxide + NADH + H+ <=> NAD+ + 2 H2O (R00090)
- NADPH + NAD+ <=> NADP+ + NADH (R00112)
- Isocitrate + NADP+ <=> 2-Oxoglutarate + CO2 + NADPH + H+ (R00267)
- Acceptor + NADPH + H+ <=> Reduced acceptor + NADP+ (R00282)
- 6-Phospho-D-gluconate + NADP+ <=> D-Ribulose 5-phosphate + CO2 + NADPH + H+ (R01528)
- 6-Phospho-D-gluconate + NADP+ <=> 6-Phospho-2-dehydro-D-gluconate + NADPH + H+ (R02034)
- Ubiquinol + NAD+ <=> Ubiquinone + NADH + H+ (R02163)
- beta-D-Glucose 6-phosphate + NADP+ <=> D-Glucono-1,5-lactone 6-phosphate + NADPH + H+ (R02736)
- 2'-Deoxymugineic acid + NAD+ <=> 3''-Deamino-3''-oxonicotianamine + NADH + H+ (R07141)
- NADH + H+ + Oxygen <=> NAD+ + Hydrogen peroxide (R07171)
- NADPH + H+ + Oxygen <=> NADP+ + Hydrogen peroxide (R07172)
- 2 NADH + 2 H+ + Oxygen <=> 2 NAD+ + 2 H2O (R10517)
- 2 NADPH + 2 H+ + Oxygen <=> 2 NADP+ + 2 H2O (R10518)
- NADH + ROOH + H+ <=> NAD+ + H2O + ROH (R12579)
- NADPH + NAD+ + H+ <=> NADP+ + NADH + H+ (R13176)

## Pathways
- Glutathione metabolism (rn00480)

## Orthologs
- isocitrate dehydrogenase [EC:1.1.1.42] (K00031)
- phosphogluconate 2-dehydrogenase [EC:1.1.1.43] (K00032)
- 6-phosphogluconate dehydrogenase [EC:1.1.1.44 1.1.1.343] (K00033)
- glucose-6-phosphate 1-dehydrogenase [EC:1.1.1.49 1.1.1.363] (K00036)
- NAD(P) transhydrogenase [EC:1.6.1.1] (K00322)
- proton-translocating NAD(P)+ transhydrogenase [EC:7.1.1.1] (K00323)
- proton-translocating NAD(P)+ transhydrogenase subunit alpha [EC:7.1.1.1] (K00324)
- proton-translocating NAD(P)+ transhydrogenase subunit beta [EC:7.1.1.1] (K00325)
- NADPH2 dehydrogenase [EC:1.6.99.1] (K00354)
- hexose-6-phosphate dehydrogenase [EC:1.1.1.47 3.1.1.31] (K13937)
- 3''-deamino-3''-oxonicotianamine reductase [EC:1.1.1.285] (K22374)
